3,4-dihydroxyphenylacetaldehyde
Oryctolagus cuniculus, Comparative Toxicogenomics Database, MeSH C007430

Interactions in context:
- 3,4-dihydroxyphenylacetaldehyde binds to and affects the metabolism of GAPDH protein (PMID 19537779)
- Ascorbic Acid affects the reaction [3,4-dihydroxyphenylacetaldehyde binds to and affects the metabolism of GAPDH protein] (PMID 19537779)
- sodium cyanoborohydride affects the reaction [3,4-dihydroxyphenylacetaldehyde binds to and affects the metabolism of GAPDH protein] (PMID 19537779)
